GADD45GIP1 (GADD45G interacting protein 1)
Homo sapiens, PhosphoSitePlus regulatory sites

Protein type: Cell cycle regulation; Nuclear receptor co-regulator
UniProt: Q8TAE8

Modified sites with a known effect (1):
- S221 phosphorylation: PAASGAPsS______ | process: cell growth, altered | note: promotes cell proliferation | PMID 17069992
